Caption: A 7-state model in which the empty carrier is negatively charged (apparent valence −1) and one H+ binds to the transporter (C) before the substrate (S). Carrier states at the outer side of the membrane are identified by prime and, at the inner side, by double prime. Details on the transport cycle are given in the Discussion. The partial reaction C2 ⇌ C5 represents the H+-leak pathway (5% of the transport at saturating substrate concentration). Presteady-state currents are due to the partial reactions C6 ⇌ C1 ⇌ C2, marked by the shaded region. Transitions between conformational states are assumed to be first order or pseudo first order, with rate constants kij representing the transition rates from Ci to Cj. Rate constants k12, k21, k23, k54, k65, k16, k61, k27 and k72 are described by voltage-independent values () modulated by voltage and/or ligand concentration, whereas k32, k34, k43, k52 and k56 have a fixed value, and k25 and k45 are obtained by microscopic reversibility (). The effect of membrane potential (Vm) in k12, k21k16 and k61 is assumed to follow the Eyring rate theory with symmetric energy barriers (). α and δ are the fractional dielectric distance coefficients at α = 0.27 and δ = 0.73 (). The voltage dependence of C2 ⇌ C7 is defined by the empirical coefficient 0.37. μ is the electrochemical potential FVm/RT. To simulate the presteady-state currents in the absence of substrate and the characteristics of Gly-Sar transport, the following set of parameters was used: = 1.5 × 108m−1 s−1, = 550 s−1, = 105m−1 s−1, = 200 s−1, = 600 s−1, = 2000 s−1, = 105m−1 s−1, = 500 s−1, = 1.5 × 108m−1 s−1, = 35 s−1, = 310 s−1, = 1 s−1, = 10−1 s−1, = 5 × 105m−1 s−1 and = 800 s−1. The characteristics of cefadroxil transport were simulated by changing , , , and to 1.25 × 104m−1 s−1, 25 s−1, 250 s−1, 1.25 × 104m−1 s−1 and 3 × 106m−1 s−1, respectively. The total number of transporters, estimated from Qmax (), was 7 × 1010, and the temperature was 20°C. The predictions of the model are shown by the curves in –, and given in and .
Paper: Molecular interactions between dipeptides, drugs and the human intestinal H+–oligopeptide cotransporter hPEPT1. Monica Sala-Rabanal, et al. J Physiol. 2006 Jul 1;574(Pt 1):149-166. PMC1817799, F9
Pathway figure: Molecular interactions between dipeptides, drugs and the human intestinal H+–oligopeptide cotransporter hPEPT1
